CYP39A1, cytochrome P450, family 39, subfamily A, polypeptide 1 (Homo sapiens)
============================================================

Lipid-related gene in the LIPID MAPS Proteome Database (LMP001831). Gene ID 51302. UniProt Q9NYL5.

Synonyms: -
Map Location: 6p21.1-p11.2
EC Number: 1.14.13.99
Summary: This gene encodes a member of the cytochrome P450 superfamily of enzymes. The cytochrome P450 proteins are monooxygenases which catalyze many reactions involved in drug metabolism and synthesis of cholesterol, steroids and other lipids. This endoplasmic reticulum protein is involved in the conversion of cholesterol to bile acids. Its substrates include the oxysterols 25-hydroxycholesterol, 27-hydroxycholesterol and 24-hydroxycholesterol. Alternate splicing results in multiple transcript variants. [provided by RefSeq, Jul 2013]
Catalytic Activity: (24R)-cholest-5-ene-3-beta,24-diol + NADPH + O(2) = (24R)-cholest-5-ene-3-beta,7-alpha,24-triol + NADP(+) + H(2)O.
Cofactor: Name=heme; Xref=ChEBI
Function: Involved in the bile acid metabolism. Has a preference for 24-hydroxycholesterol, and converts it into a 7-alpha- hydroxylated product.
Similarity: Belongs to the cytochrome P450 family.
Subcellular Location: Endoplasmic reticulum membrane; Peripheral membrane protein. Microsome membrane; Peripheral membrane protein.
Tissue Specificity: Liver specific.
KEGG pathways: Primary bile acid biosynthesis
Reactome pathways: Synthesis of bile acids and bile salts via 24-hydroxycholesterol
GO function: 24-hydroxycholesterol 7alpha-hydroxylase activity (IEA); heme binding (IEA); iron ion binding (IEA); oxysterol 7-alpha-hydroxylase activity (IDA); steroid 7-alpha-hydroxylase activity (IEA)
GO process: bile acid biosynthetic process (IDA); bile acid catabolic process (IEA); bile acid metabolic process (TAS); cholesterol catabolic process (IEA); digestion (TAS); small molecule metabolic process (TAS); sterol metabolic process (TAS); xenobiotic metabolic process (TAS)
GO component: endoplasmic reticulum membrane (TAS); intracellular membrane-bounded organelle (TAS)
Domains: Cytochrome P450; Cytochrome P450, E-class, group IV; Cytochrome P450, cholesterol 7-alpha-monooxygenase-type